Reaction: Fe(3+) (MNXM1370984) [side 1] + H(+) (MNXM1) [side 1] + ADP (MNXM40333) [side 1] + phosphate (MNXM9) [side 1] = Fe(3+) (MNXM1370984) [side 2] + ATP (MNXM3) [side 1] + H2O (WATER) [side 1]
Mass and charge balanced. Transport between compartments.
Compounds:
- Fe(3+) (MNXM1370984; chebi:29034), Fe, charge 3, SMILES [Fe+3]
- H(+) (MNXM1; mnx:PROTON), H, charge 1, SMILES [H+]
- ADP (MNXM40333; chebi:456216), C10H12N5O10P2, charge -3, SMILES NC1=NC=NC2=C1N=CN2[C@@H]1O[C@H](COP(=O)([O-])OP(=O)([O-])[O-])[C@@H](O)[C@H]1O
- phosphate (MNXM9; chebi:43474), HO4P, charge -2, SMILES [H]OP(=O)([O-])[O-]
- ATP (MNXM3; chebi:30616), C10H12N5O13P3, charge -4, SMILES NC1=NC=NC2=C1N=CN2[C@@H]1O[C@H](COP(=O)([O-])OP(=O)([O-])OP(=O)([O-])[O-])[C@@H](O)[C@H]1O
- H2O (WATER; mnx:WATER), H2O, charge 0, SMILES [H]O[H]

The same reaction in each source database:
- BiGG: ADP C10H12N5O10P2 [cytosol] + Iron (Fe3+) [cytosol] + H+ [cytosol] + Phosphate [cytosol] = ATP C10H12N5O13P3 [cytosol] + H2O H2O [cytosol] + Iron (Fe3+) [extracellular]
- BiGG: ADP C10H12N5O10P2 [cytosol] + Iron (Fe3+) [cytosol] + H+ [cytosol] + Phosphate [cytosol] = ATP C10H12N5O13P3 [cytosol] + H2O H2O [cytosol] + Iron (Fe3+) [periplasm]
- MetaCyc: Fe3+ [outside] + ATP [inside] + H2O [inside] => Fe3+ [inside] + ADP [inside] + phosphate [inside] + H+ [inside]
- ModelSEED: H2O [inside] + ATP [inside] + Fe+3 [outside] = ADP [inside] + Phosphate [inside] + H+ [inside] + Fe+3 [inside]
- VMH: Water [cytosol] + ATP [cytosol] + Fe3+ [extracellular] => h [cytosol] + ADP [cytosol] + hydrogenphosphate [cytosol] + Fe3+ [cytosol]
- VMH: Water [cytosol] + ATP [cytosol] + Fe3+ [periplasm] => h [cytosol] + ADP [cytosol] + hydrogenphosphate [cytosol] + Fe3+ [cytosol]

Names: Iron (III) transport via ABC system; Iron (III) transport via ABC system (periplasm to cytoplasm); ATP phosphohydrolase (ferric-ion-transporting); 3.6.3.30-RXN.ce; Fe3+-ABC transport; Fe3+-transporting ATPase; iron (III) transport via ABC system; iron (III) transport via ABC system (periplasm to cytoplasm); FE3abcpp; ABC-type Fe(3+) transporter
EC numbers: 3.6.3.30 (Transferred entry: 7.2.2.7); 7.2.2.7 (ABC-type Fe(3+) transporter); 7.2.2.e
Source identifiers: BiGG FE3abc, BiGG FE3abcpp, MetaCyc 3.6.3.30-RXN, ModelSEED rxn05195, ModelSEED rxn08477, VMH FE3abc, VMH FE3abcpp
MetaNetX MNXR99525
